Class: enzyme

Ligands:
example 203 [WO2017058503A1] (inhibitor, inhibition; pIC50 8.8; human)

Target: SUV39H2 histone lysine methyltransferase
Family: Histone methyltransferases (HMTs)
Genes: human SUV39H2; mouse Suv39h2; rat Suv39h2